Curated chemical-gene interactions, Comparative Toxicogenomics Database
Organism: Homo sapiens

Interactions in context:
- the compound binds to and results in increased activity of TLR7 protein (PMID 25887995)

Effects on cell and tissue processes:
- the compound binds to and results in increased positive regulation of NF-kappaB transcription factor activity, in HEK293 Cells (PMID 25887995)

Compound: SZU-101 (MeSH C000604281)
